# Maculavirus coat protein
KEGG ortholog K27056
Symbol: gp2
